FBXO5: innate immunity interactions
Curated in InnateDB. Organism: Homo sapiens.

- BTRC interacts with FBXO5 (physical association). anti tag coimmunoprecipitation, epithelial cell, cervical cancer cell line, PMID 12791266